Organism: Korarchaeum cryptofilum (strain OPF8)

Sub-pathway: heme O from protoheme
Step 1 of 1: Protoheme IX farnesyltransferase, gene ctaB (Kcr_0887), UniProt B1L5A4, EC 2.5.1.141
  heme b + (2E,6E)-farnesyl diphosphate + H2O = Fe(II)-heme o + diphosphate [RHEA:28070]
  Location: Cell membrane; Multi-pass membrane protein
  Evidence for the pathway: by sequence model

Pathway: heme O biosynthesis (porphyrin-containing compound metabolism) in Korarchaeum cryptofilum (strain OPF8).
